One subsystem of iCstrKCNa01FB23 (BioModels MODEL2304270005), a genome-scale metabolic model of Corynebacterium striatum: 7 reactions and 10 genes.

- 2-Oxoglutarate + L-Tryptophan <=> L-Glutamate + Indolepyruvate in the cytosol. Tryptophan transaminase (EC 2.6.1.27), encoded by WP_086890915. Rhea 14093, 14094; KEGG R00684; MetaNetX MNXR32513.
- H+ + Indolepyruvate <=> CO2 + Indole 3 acetaldehyde in the cytosol. Indole 3 pyruvate decarboxylase (EC 4.1.1.74), encoded by WP_086890339 or WP_086890903. Rhea 18017, 18018; KEGG R01974; MetaNetX MNXR3106.
- H2O + Nicotinamide adenine dinucleotide + Indole 3 acetaldehyde => 2 H+ + Nicotinamide adenine dinucleotide - reduced + Indole 3 acetate in the cytosol. Aldehyde dehydrogenase (indole-3-acetaldehyde, NAD) (EC 1.2.1.3), no gene assigned. Rhea 30867, 30868; KEGG R02678; MetaNetX MNXR654.
- 2 Acetyl-CoA <=> Acetoacetyl-CoA + Coenzyme A in the cytosol. Acetyl-CoA C-acetyltransferase (EC 2.3.1.9), encoded by WP_086890533 or WP_086890755 or WP_086891914. Rhea 21036, 21037; KEGG R00238; MetaNetX MNXR341.
- Acetoacetyl-CoA + H+ + Nicotinamide adenine dinucleotide - reduced <=> (S)-3-Hydroxybutanoyl-CoA + Nicotinamide adenine dinucleotide in the cytosol. 3-hydroxyacyl-CoA dehydrogenase (acetoacetyl-CoA) (EC 1.1.1.35), encoded by WP_049146698. Rhea 30799, 30800; KEGG R01975; MetaNetX MNXR2899.
- (S)-3-Hydroxybutanoyl-CoA <=> Crotonoyl-CoA + H2O in the cytosol. 3-hydroxyacyl-CoA dehydratase (3-hydroxybutanoyl-CoA) (EC 4.2.1.55), encoded by WP_049146700 or WP_049146705 or WP_086890687. Rhea 26558, 26559; KEGG R03026; MetaNetX MNXR1863.
- Acetoacetyl-CoA + Coenzyme A => 2 Acetyl-CoA in the cytosol. 3-ketoacyl-CoA thiolase (EC 2.3.1.9), encoded by WP_086890755. Rhea 21036, 21037; KEGG R00238; MetaNetX MNXR341.

Subsystem: Tryptophan metabolism